Regulated entity: EFNB1
Type: protein
Organism: Homo sapiens
Identifier: P98172
Protein name: Ephrin-B1

Curated causal relations that act on it:
PTPN13 (Tyrosine-protein phosphatase non-receptor type 13) up-regulates the activity of EFNB1 by dephosphorylation.
  Evidence (PMID 23811940; Homo sapiens): Loss of PTPN13 function increases EFNB1 phosphorylation, enhances EFNB1 's interaction with ERBB1 and correlates with potentiated ERK1/2 activation. Moreover, acquisition of PTPN13 loss-of-function mutations or its decreased expression (due to HPV infection or epigenetic silencing) may further enhance ERBB1 and EFNB1 mediated signals.